GMP biosynthesis via salvage pathway in Staphylococcus aureus (strain MRSA252)

Class: Purine metabolism

Sub-pathway: GMP from guanine
Step 1 of 1: Hypoxanthine-guanine phosphoribosyltransferase, gene hpt (SAR0511), UniProt Q6GJG1, EC 2.4.2.8
  hypoxanthine + 5-phospho-alpha-D-ribose 1-diphosphate => IMP + diphosphate [RHEA:17973]
  guanine + 5-phospho-alpha-D-ribose 1-diphosphate => GMP + diphosphate [RHEA:25424]
  Cofactors: Mg(2+)
  Location: Cytoplasm
  Function: Purine salvage pathway enzyme that catalyzes the transfer of the ribosyl-5-phosphate group from 5-phospho-alpha-D-ribose 1-diphosphate (PRPP) to the N9 position of the 6-oxopurines hypoxanthine and guanine to form the corresponding ribonucleotides IMP (inosine 5'-monophosphate) and GMP (guanosine 5'-monophosphate), with the release of PPi.
  Evidence for the pathway: by similarity
